CLEC10A (Homo sapiens): relations recorded in Comparative Toxicogenomics Database
Pathway Commons computed the links between genes from records about chemicals. Many just mean that two genes share a chemical or a treatment in the cited papers.

CLEC10A has its expression controlled by HMOX1 [PMID 23390531]; PPARA [PMID 19710929].
CLEC10A is affected by 2,2',4,4',5,5'-hexachlorobiphenyl [PMID 23146750]; 2,2',4,4'-Tetrabromodiphenyl ether [PMID 23146750]; Bardoxolone methyl [PMID 26918785]; S-(1,2-dichlorovinyl)-L-cysteine [PMID 35811015]; benzo[a]pyrene [PMID 27901495]; copper(II) sulfate [PMID 19549813]; lipopolysaccharide [PMID 26918785, 35811015]; nickel atom [PMID 25583101]; paracetamol [PMID 22230336]; pirinixic acid [PMID 19710929]; protein kinase inhibitor [PMID 28003376]; valproic acid [PMID 25979313].